A KEGG ortholog group

Functional classification:
  KEGG Orthology (KO) > Brite Hierarchies > Protein families: genetic information processing > Membrane trafficking
  Membrane trafficking > Others > Rho GTPase associated proteins > Rho guanine nucleotide exchange factors (GEFs)

This ortholog is Rho guanine nucleotide exchange factor 38.
KEGG ortholog K20711
Symbol: ARHGEF38

Genes in model organisms:
  Homo sapiens (human): ARHGEF38
  Mus musculus (house mouse): Arhgef38
  Rattus norvegicus (rat): Arhgef38
  Danio rerio (zebrafish): arhgef38

Cross-references:
  GO: 0005085

References:
  Gaine ME et al. Differentially methylated regions in bipolar disorder and suicide. Am J Med Genet B Neuropsychiatr Genet 180:496-507 (2019) doi:10.1002/ajmg.b.32754
